CPD-17293 (cpd37027) in ModelSEED biochemistry

formula C16H27OR, charge 0; SMILES *C(=O)CCCCC/C=C\C/C=C\CCCCC

Synonyms: a (7Z,10Z)-hexadecadienoyl-containing glycerolipid; a [glycerolipid]-(7Z,10Z)-hexadecadienoate; a [glycerolipid]-(7Z,10Z)-hexadecadienoic acid

MetaCyc CPD-17293; ChEBI 88268

Formed in:
- O2 + 2 H+ + 2 Reduced-ferredoxins + CPD-17294 <=> 2 H2O + 2 Oxidized-ferredoxins + CPD-17293 (rxn46498)
Consumed in:
- O2 + 2 H+ + 2 Reduced-ferredoxins + CPD-17293 <=> 2 H2O + 2 Oxidized-ferredoxins + CPD-17292 (rxn45939)
- O2 + 2 H+ + CPD-17293 + 2 reduced [2Fe-2S]-[ferredoxin] <=> 2 H2O + CPD-17292 + 2 oxidized [2Fe-2S]-[ferredoxin] (rxn52278)